A biochemical reaction

Equation:
UDP-N-acetyl-alpha-D-glucosamine + Chitin <=> UDP + Chitin

Compounds:
- UDP (C00015, C9H14N2O12P2)
- UDP-N-acetyl-alpha-D-glucosamine (C00043, C17H27N3O17P2)
- Chitin (C00461, (C8H13NO5)n)

Substrate-product pairs:
- UDP / UDP-N-acetyl-alpha-D-glucosamine (RC00005)

Pathways:
- Amino sugar and nucleotide sugar metabolism (map00520)
- Metabolic pathways (map01100)

The reaction described above: UDP-N-acetyl-D-glucosamine:chitin 4-beta-N-acetylglucosaminyl-transferase
KEGG reaction R02335

Enzymes:
- chitin synthase (EC 2.4.1.16)

Orthologs:
- chitin synthase (CHS1, K00698): budding yeast CHS3, CHS2, CHS1

Comment:
- Same as: R06028

Cross-references:
- RHEA: 16640
